MNXR161782: Phospholipid: diacylglycerol acyltransferase (18:1(9Z)/20:5(5Z,8Z,11Z,14Z,17Z)/22:6(4Z,7Z,10Z,13Z,16Z,19Z))

Reaction: 1,2-Diacyl-sn-glycerol(18:1(9Z)/20:5(5Z,8Z,11Z,14Z,17Z)) (MNXM1091549) + Phosphatidylethanolamine(18:0/22:6(4Z,7Z,10Z,13Z,16Z,19Z)) (MNXM1093874) = Triacylglycerol (18:1(9Z)/20:5(5Z,8Z,11Z,14Z,17Z)/22:6(4Z,7Z,10Z,13Z,16Z,19Z)) (MNXM1094219) + 1-octadecanoyl-sn-glycero-3-phosphoethanolamine (MNXM722840)
Not balanced or not checked.

The same reaction in each source database:
- BiGG PLDAGAT_OLE_EPA_DHA_PE_12_c (Phospholipid: diacylglycerol acyltransferase (18:1(9Z)/20:5(5Z,8Z,11Z,14Z,17Z)/22:6(4Z,7Z,10Z,13Z,16Z,19Z))): 1-Acyl-sn-glycero-3-phosphoethanolamine (n-C18:0) + Triacylglycerol (18:1(9Z)/20:5(5Z,8Z,11Z,14Z,17Z)/22:6(4Z,7Z,10Z,13Z,16Z,19Z)) = 1,2-Diacyl-sn-glycerol(18:1(9Z)/20:5(5Z,8Z,11Z,14Z,17Z)) + Phosphatidylethanolamine(18:0/22:6(4Z,7Z,10Z,13Z,16Z,19Z))
